# NFKBIZ (NFKB inhibitor zeta)

Organism: Homo sapiens
Source: OmniPath curated transcription factor targets

Targets, with the resources that list them (2):
- DEFB4A (defensin beta 4A): CollecTRI, ExTRI, TRRUST; PMID 17447895, 18362142
- IL17A (interleukin 17A): CollecTRI, ExTRI, SIGNOR; PMID 18362142, 20220144, 20383124
